VCE-003
Rattus norvegicus, Comparative Toxicogenomics Database, MeSH C581223

Interactions in context:
- VCE-003 inhibits the reaction [Lipopolysaccharides results in increased secretion of CCL3 protein] (PMID 22971837)
- VCE-003 inhibits the reaction [Lipopolysaccharides results in increased secretion of IL1B protein] (PMID 22971837)
- VCE-003 inhibits the reaction [Lipopolysaccharides results in increased secretion of IL6 protein] (PMID 22971837)
- VCE-003 inhibits the reaction [Lipopolysaccharides results in increased secretion of TNF protein] (PMID 22971837)

Effects on cell and tissue processes:
- VCE-003 inhibits the reaction [[Lipopolysaccharides affects prostaglandin metabolic process] which results in increased abundance of Dinoprostone], in Microglia, Cells, Cultured (PMID 22971837)
